Organism: Sulfitobacter sp. EE-36
Source: RegPrecise 3
Regulator type: Transcription factor
Regulation mode: repressor
Size: 1 genes in 1 operons
Method: comparative genomics reconstruction; positions are relative to the first gene's start codon

Regulated operons:
Operon nrdJ
  Site: CCACTACATCTGGTGA at -190 (score 5)
  nrdJ (EE36_16117): Ribonucleotide reductase of class II (coenzyme B12-dependent) (EC 1.17.4.1)

Regulon: NrdR regulon
Biological process: Deoxyribonucleotide biosynthesis
Effector: Deoxyribonucleotides
Regulator family: NrdR
Regulator locus tag: EE36_02943
Regulog: NrdR - Rhodobacterales
